NIT3 (SGD:S000004343)
Organism: Saccharomyces cerevisiae S288C
Type: Gene Ontology causal activity model

Annotated activities:
- NIT3 has hydrolase activity, acting on carbon-nitrogen (but not peptide) bonds, in linear amides; input 2-oxoglutaramate [direct assay: PMID 28373563]
- NIT3 acts in catabolic process [direct assay: PMID 28373563]
Other statements:
- NIT3 (located in cytoplasm) [high throughput direct assay: PMID 14562095]
- NIT3 (located in mitochondrion) [high throughput direct assay: PMID 14562095]